MNXR201808: (1R)-(2-amino-1-hydroxyethyl)phosphonate ammonia-lyase

Reaction: (1R)-(2-amino-1-hydroxyethyl)phosphonate (MNXM6613) = NH4(+) (MNXM729302) + phosphonoacetaldehyde (MNXM803)
Mass and charge balanced.
Compounds:
- (1R)-(2-amino-1-hydroxyethyl)phosphonate (MNXM6613; chebi:141612), C2H8NO4P, charge 0, SMILES [NH3+]C[C@H](O)P(=O)([O-])O
- NH4(+) (MNXM729302; chebi:28938), H4N, charge 1, SMILES [H][N+]([H])([H])[H]
- phosphonoacetaldehyde (MNXM803; chebi:58383), C2H4O4P, charge -1, SMILES O=CCP(=O)([O-])O
EC numbers: 4.3.1.33 ((R)-1-hydroxy-2-aminoethylphosphonate ammonia-lyase)

The same reaction in each source database:
- KEGG R13195 ((1R)-(2-amino-1-hydroxyethyl)phosphonate ammonia-lyase): (1R)-(2-Amino-1-hydroxyethyl)phosphonate <=> Phosphonoacetaldehyde + Ammonia
- MetaCyc RXN-24064: (1R)-(2-amino-1-hydroxyethyl)phosphonate => phosphonoacetaldehyde + ammonium
- Rhea 72879: (1R)-(2-amino-1-hydroxyethyl)phosphonate = phosphonoacetaldehyde + NH4(+)
